Lymphocryptovirus nuclear antigen 4
KEGG ortholog K21856
Symbol: EBNA4, EBNA3B

[Pathways]
Epstein-Barr virus infection (map05169)
Viral carcinogenesis (map05203)

[Networks]
Epstein-Barr virus (EBV) (nt06165)
EBV EBNA3A/3B/3C to RBP-Jk-mediated transcription (N00226)

[Functional classification]
KEGG Orthology (KO) > Brite Hierarchies > Viral protein families > Viral proteins
Viral proteins > dsDNA viruses > Epstein-Barr virus (Human herpesvirus 4)

[References]
Kerdiles B et al. cDNA cloning and transient expression of the Epstein-Barr virus-determined nuclear antigen EBNA3B in human cells and identification of novel transcripts from its coding region. J Virol 64:1812-6 (1990) PMID:2157061
